Pathway figure: Involvement of the IRE1Alpha-XBP1 Pathway and XBP1s-Dependent Transcriptional Reprogramming in Metabolic Diseases
Paper: Involvement of the IRE1α-XBP1 Pathway and XBP1s-Dependent Transcriptional Reprogramming in Metabolic Diseases. Rong Wu, et al. DNA Cell Biol. 2015 Jan 1;34(1):6-18. PMC4281841, F3
Text mining of the figure suggests these Homo sapiens genes: IRS1, PDIA6, ERP44, GALE

Caption: The IRE1α-XBP1 pathway in glucose homeostasis. (a) IRE1α-JNK signaling is activated by ER stress, which reduces IRS1 (pY896) tyrosine phosphorylation and Akt phosphorylation whereas enhancing IRS1 (pS307) serine phosphorylation, thereby increasing insulin resistance. (b) p38 MAPK phosphorylates the spliced form of XBP1 on residues Thr48 and Ser61 and greatly enhances its nuclear migration. Then, nuclear XBP1s induces the expression of UPR target genes. (c) Insulin promotes p85α and p85β (subunits of PI3K) association with XBP1s by disrupting their heterodimerization, which subsequently facilitates XBP1s nuclear translocation independent of PI3K catalytic activity. Nuclear XBP1s then induces the expression of UPR target genes. (d) During the UPR, nuclear XBP1s can improve insulin sensitivity by regulating the expression of UPR target genes that are involved in adiponectin multimerization in adipocytes. (e) In the nucleus, XBP1s also directly interacts with FoxO1, a transcription factor involved in gluconeogenesis resulting in its proteasomal degradation and thereby promoting glucose tolerance in the liver. (f) IRE1α-XBP1 signaling is activated by the postprandial environment. XBP1s regulates UDP-galactose-4-epimerase (GalE) expression at the transcriptional level, thereby increasing its biosynthetic activity and reducing hepatic glucose release. FoxO1, Forkhead box O1; JNK, c-Jun N-terminal kinase; p38 MAPK, p38 mitogen-activated protein kinase.
